Pathway figure: Wild type (wt) p53 and mutant (mut) p53 expressed in tumor cells on anti-tumor immune responses and inflammation
Paper: The p53 saga: Early steps in the development of tumor immunotherapy. Albert B. De Leo, et al. J Immunol. ;204(9):2321-2328. PMC7179076, F2
Candidate Homo sapiens genes, from OCR of the figure and alias matching: CD28, IL6, STAT3, CD4, MIR1246, CCL17, S100A9
Candidate Mus musculus genes, from OCR of the figure and alias matching: Cd28, Il6, Fas, Stat3, Cd4, Ccl17, Cxcl5, S100a9

Caption: Wt p53 upregulates MHC class I antigen presentation pathway and apoptosis receptors Fas/APO-1 and TRAILR1/2. In tumor cells lacking p53 or expressing p53mut, expression of MHC class I is low and PD-L1 high resulting in inhibition of the CTL upon binding to PD-1 receptor, whereas p53mut promotes upregulation of the NF-kB signaling, increased cytokine production and immune cell activation. In addition, activation of ROS induces the Jak-STAT signaling pathway, resulting in reduction of CD8+ T cells and increased immune cell frequencies. Furthermore, mut p53 cells shed miR-1246-enriched exosomes with a concomitant uptake by macrophages triggering immunosuppression. A variety of intracellular and extracellular signals induce senescent immune cells. CD8+CD28− T cells contribute to immune suppression and resistance to immunotherapy through several cytokines and changes in Δ133p53 and p53β expression.
